T-box(Cys) regulon
Staphylococcus epidermidis ATCC 12228, RegPrecise 3

Biological process: Amino acid metabolism
Effector: Cys-tRNA
Regulator family: RF00230
Regulog: T-box(Cys) - Staphylococcaceae
Regulator type: RNA regulatory element
Size: 2 genes in 1 operons
Method: comparative genomics reconstruction; positions are relative to the first gene's start codon

Regulated operons:
- cysE-cysS. Element: TGATTCAAAGGATTA... at -300 (score 65.3). Genes: cysE (SE0291): Serine acetyltransferase (EC 2.3.1.30); cysS (SE0292): Cysteinyl-tRNA synthetase (EC 6.1.1.16).
